Relations of Homo sapiens CHRDL2 in Comparative Toxicogenomics Database, through Pathway Commons
This database curates links between chemicals and genes. Its gene-to-gene pairs are inferred by rule, often only because both genes are linked to the same chemical, so the cited papers may not show a direct effect.

CHRDL2 is affected by 2,2',5,5'-tetrachlorobiphenyl [PMID 36804509]; 3-methylcholanthrene [PMID 20348232]; CGP 52608 [PMID 28238834]; Resveratrol [PMID 23557933]; aflatoxin B1 [PMID 27153756, 30157460]; benzo[a]pyrene [PMID 27901495, 30157460]; bisphenol A [PMID 27685785, 30816183, 31601247, 32528016, 35817127]; butanal [PMID 26079696]; doxorubicin [PMID 29803840]; erlotinib hydrochloride [PMID 24979617]; gemcitabine [PMID 24979617]; paracetamol [PMID 29067470]; propanal [PMID 26079696]; silicon dioxide [PMID 25895662]; valproic acid [PMID 29154799].
CHRDL2 is in a complex with AHR; RORA.